Organism: Streptomycetaceae
Source: RegPrecise 3
Regulator type: Transcription factor
Genomes: Streptomyces avermitilis MA-4680 (1 genes); Streptomyces griseus subsp. griseus NBRC 13350 (1 genes); Streptomyces scabiei 87.22 (1 genes)
Most common sites: ATTGCACC-(1)-AGGGCAAA-(6)-ATTGCACC, ATTGCACC-(1)-AGTGCAAT-(7)-ATTGAACC

Regulated gene orthologs, most conserved first:
- COG0596 (Predicted hydrolases or acyltransferases (alpha/beta hydrolase superfamily)): 2 of 3 genomes (SAV_4410, SCAB_44771)
- PF01810 (Lysine-type exporter protein (LYSE/YGGA)): 1 of 3 genomes (SGR_1613)

Regulog: PdxQ3 - Streptomycetaceae
Biological process: Pyridoxine/pyridoxal homeostasis
Regulator family: GntR/MocR
